PLA2G4C (Homo sapiens): relations recorded in Comparative Toxicogenomics Database
Pathway Commons computed the links between genes from records about chemicals. Many just mean that two genes share a chemical or a treatment in the cited papers.

PLA2G4C has its expression controlled by INS [PMID 28628672]; TGFB1 [PMID 30165855].
PLA2G4C has its state changed by AQP7 [PMID 11972053, 32406909]; AQP9 [PMID 11972053, 19341753, 32406909]; AS3MT [PMID 28537708, 32406909]; CTSL [PMID 23968587, 32406909]; GSTO1 [PMID 16930657, 32406909]; PNP [PMID 12928150, 19248796, 32406909]; SLCO1B1 [PMID 16479312, 32406909].
PLA2G4C is affected by 17beta-estradiol [PMID 20106945, 30165855]; 3-isobutyl-1-methyl-7H-xanthine [PMID 28628672]; Aflatoxin B2 alpha [PMID 30157460]; Arsenic [PMID 25304211]; Copper [PMID 30911355]; Glyphosate [PMID 31295307]; N(alpha)-methyl-L-tryptophan [PMID 31054353]; N-Nitrosopyrrolidine [PMID 32234424]; O-methyleugenol [PMID 32234424]; Vincristine [PMID 23649840]; acrylamide [PMID 32763439]; aflatoxin B1 [PMID 27153756, 30157460]; aristolochic acid A [PMID 33212167]; arsenite(3-) [PMID 32406909]; benzo[a]pyrene [PMID 27901495]; benzo[e]pyrene [PMID 30157460]; bisphenol A [PMID 28628672]; butanal [PMID 26079696]; chelator [PMID 30911355]; cisplatin [PMID 27392435]; cyclosporin A [PMID 20106945]; dexamethasone [PMID 28628672]; doxorubicin [PMID 29803840]; formaldehyde [PMID 23649840]; indometacin [PMID 28628672].
PLA2G4C is affected by lead(0) [PMID 28903495]; methapyrilene [PMID 30157460]; methotrexate [PMID 21678067]; methyl methanesulfonate [PMID 23649840]; nickel atom [PMID 24768652, 25583101]; niclosamide [PMID 36318118]; paracetamol [PMID 21420995, 29067470]; pentanal [PMID 26079696]; silicon dioxide [PMID 25895662]; sodium arsenite [PMID 28589171]; sunitinib [PMID 31533062]; temozolomide [PMID 31758290]; triclosan [PMID 30510588]; troglitazone [PMID 19140230]; valproic acid [PMID 29154799]; zoledronic acid [PMID 24714768].
PLA2G4C is in a complex with G3BP1.